UPR has three classical signaling pathways: i) the protein kinase and ribonuclease, IRE1; ii) the transcription factor ATF; and iii) protein kinase PERK
Endoplasmic reticulum stress, cell death and tumor: Association between endoplasmic reticulum stress and the apoptosis pathway in tumors. Xiaojing Fu, et al. Oncol Rep. 2021 Mar;45(3):801-808. PMC7859917, Figure 1

(A) UPR has three classical signaling pathways: i) the protein kinase and ribonuclease, IRE1; ii) the transcription factor ATF; and iii) protein kinase PERK. (B) Association of ER stress with ferroptosis, autophagy, immunogenic cell death and oxidative stress in tumor cell death. UPR, unfolded protein response; IRE1, ribonuclease inositol requiring enzyme 1; ATF6, activating transcription factor 6; PERK, protein kinase RNA-like ER kinase; UPR, the unfolded protein response.
